# yybP-ykoY regulon

Organism: Burkholderia cepacia AMMD
Source: RegPrecise 3
Regulator type: RNA regulatory element
Size: 2 genes in 2 operons
Method: comparative genomics reconstruction; positions are relative to the first gene's start codon

Regulated operons:
Operon COG0530
  Element: GCCCTTCGTCTTTGG... at -260 (score 56.2)
  COG0530 (Bamb_5184): Inner membrane protein YrbG, predicted calcium/sodium:proton antiporter
Operon COG2119
  Element: TCCGGCCCTCATTGG... at -137 (score 42.1)
  COG2119 (Bamb_0880): Probable transmembrane protein

Regulator family: RF00080
Regulog: yybP-ykoY - Burkholderia
